MNXR165560: sarcosine reductase

Reaction: [thioredoxin]-dithiol + sarcosine + phosphate = [thioredoxin]-disulfide + methylamine + acetyl phosphate + H2O
Not balanced or not checked.
Compounds:
- [thioredoxin]-dithiol (MNXM1090213; rheaG:10698)
- sarcosine (MNXM300; chebi:57433), C3H7NO2, charge 0, SMILES C[NH2+]CC(=O)[O-]
- phosphate (MNXM9; chebi:43474), HO4P, charge -2, SMILES [H]OP(=O)([O-])[O-]
- [thioredoxin]-disulfide (MNXM1090214; rheaG:10700)
- methylamine (MNXM255; chebi:59338), CH6N, charge 1, SMILES [H]C([H])([H])[N+]([H])([H])[H]
- acetyl phosphate (MNXM280; chebi:22191), C2H3O5P, charge -2, SMILES CC(=O)OP(=O)([O-])[O-]
- H2O (WATER; mnx:WATER), H2O, charge 0, SMILES [H]O[H]
EC numbers: 1.21.4.3 (sarcosine reductase)

The same reaction in each source database:
- Rhea 12825: acetyl phosphate + methylamine + [thioredoxin]-disulfide + H2O = sarcosine + [thioredoxin]-dithiol + phosphate + H(+)
